18-oxo-9Z-octadec-9-enoyl-CoA (cpd32225) in ModelSEED biochemistry

formula C39H62N7O18P3S, charge -4, mass 1041.936; SMILES CC(C)(COP(=O)([O-])OP(=O)([O-])OC[C@H]1O[C@@H](n2cnc3c(N)ncnc32)[C@H](O)[C@@H]1OP(=O)([O-])[O-])[C@@H](O)C(=O)NCCC(=O)NCCSC(=O)CCCCCCC/C=C\CCCCCCCC=O; InChIKey WHOASQMNRGOGJB-UTNXWDCOSA-J

Synonyms: 18-oxo-octadec-9-enoyl-CoA; 18-oxo-oleoyl-CoA

MetaCyc CPD-17623

Formed in:
- NADP + (9Z)-18-hydroxyoctadec-9-enoyl-CoA <=> NADPH + H+ + 18-oxo-9Z-octadec-9-enoyl-CoA (rxn42182)
Consumed in:
- H2O + NADP + 18-oxo-9Z-octadec-9-enoyl-CoA => NADPH + 2 H+ + 18-carboxyl oleoyl-CoA (rxn48109)